Reaction: NADH + H(+) + androst-4-ene-3,11,17-trione = 11beta-hydroxyandrost-4-ene-3,17-dione + NAD(+)
Mass and charge balanced.
Compounds:
- NADH (MNXM10; chebi:57945), C21H27N7O14P2, charge -2, SMILES NC(=O)C1=CN([C@@H]2O[C@H](COP(=O)([O-])OP(=O)([O-])OC[C@H]3O[C@@H](N4C=NC5=C4N=CN=C5N)[C@H](O)[C@@H]3O)[C@@H](O)[C@H]2O)C=CC1
- H(+) (MNXM1; mnx:PROTON), H, charge 1, SMILES [H+]
- androst-4-ene-3,11,17-trione (MNXM5604; chebi:2495), C19H24O3, charge 0, SMILES C[C@]12CCC(=O)C=C1CC[C@@H]1[C@@H]2C(=O)C[C@]2(C)C(=O)CC[C@@H]12
- 11beta-hydroxyandrost-4-ene-3,17-dione (MNXM2593; chebi:27967), C19H26O3, charge 0, SMILES C[C@]12CCC(=O)C=C1CC[C@@H]1[C@@H]2[C@@H](O)C[C@]2(C)C(=O)CC[C@@H]12
- NAD(+) (MNXM8; chebi:57540), C21H26N7O14P2, charge -1, SMILES NC(=O)C1=CC=C[N+]([C@@H]2O[C@H](COP(=O)([O-])OP(=O)([O-])OC[C@H]3O[C@@H](N4C=NC5=C4N=CN=C5N)[C@H](O)[C@@H]3O)[C@@H](O)[C@H]2O)=C1

The same reaction in each source database:
- Rhea: 11beta-hydroxyandrost-4-ene-3,17-dione + NAD(+) = androst-4-ene-3,11,17-trione + NADH + H(+)
- ModelSEED: NAD + 4-Androsten-11beta-ol-3,17-dione = NADH + H+ + Adrenosterone

Names: short-chain dehydrogenase/reductase (SDR) family protein; 11beta-Hydroxyandrost-4-ene-3,17-dione:NADP+ 11-oxidoreductase; R_R04757_c; 11beta-hydroxysteroid dehydrogenase
EC numbers: 1.1.1.146 (11beta-hydroxysteroid dehydrogenase)
Source identifiers: Rhea 69408, ModelSEED rxn03255
MetaNetX MNXR134470
